Organism: Homo sapiens
Category: Drug Action

Compounds and other labels in the diagram:
Palmitic acid

Pathway: Palmitic Acid Drug Metabolism Action Pathway (SMP0143874, PW145542)